MNXR165904: reaction in the MetaNetX namespace

Reaction: L-alanyl-tRNA(Thr) (MNXM1090919) + H2O (WATER) = tRNA(Thr) (MNXM1091280) + L-alanine (MNXM1105732)
Not balanced or not checked.

The same reaction in each source database:
- Rhea 17793: L-alanyl-tRNA(Thr) + H2O = tRNA(Thr) + L-alanine + H(+)
